Text mining of the figure suggests these Homo sapiens genes: MSC, CXCL12, CDC42, BCL2, TICAM1, ICAM1, MTOR, SIRT1, PPARA

Caption: Aging negatively affects HSC function through both intrinsic and hematopoietic microenvironment mediated mechanisms. Intrinsic effects include increased ROS levels leading to DNA damage and replicative senescence, epigenomic alterations with H4K16ac, H4K20me3 and H3K4me3 and telomere attrition. Increased ROS in aged HSC consequently activates p38-MAPK, followed by induction of cell cycle regulators p53, BCL2 and p16Ink4a, resulting in an age-associated decline in HSC function and increased senescence. Moreover, aging associated amplification of nutrient sensing PI3K/Akt/mTOR pathway and the inhibition of downstream FOXO (1, 3 and 4) transcription factors, as well as metabolic alterations comprising decrement in NAD+ or Sirtuins (Sirt1/3/7) and consequent alleviation of transcription factors Nrf1, ERRα, and PPARα are involved in loss of proteostasis, autophagy/mitophagy and mitochondrial biogenesis in aged HSC. Low calorie intake however activate AMPK pathway, and promotes HSC quiescence and self-renewal. Increase in Cdc42 activity and subsequently loss of Cdc42 and tubulin polarization in aged HSC associated with defective HSC self-renewal activity. Aging associated changes in hematopoietic microenvironment including high oxidative stress, decreased adhesion to bone marrow stromal cells, increased adipogenic differentiation and decreased mesenchymal progenitors also linked with reduced HSC self-renewal and differentiation, homing as well as HSC mobilization. Various niche cells including osteoblasts, endothelial cells (EC), Nestin+ mesenchymal stem cells (MSC), CXCL12 abundant retricular (CAR) cells and nonmyelinating Schwann cells have been implicated for their roles in HSC aging. In addition, aging of HSC increased CD41 expression, which modulates HSC long-term repopulation and survival as well as myeloid skewing, while increased levels of surface adhesion molecules P-selectin (CD62P) and intercellular adhesion molecule 1 (ICAM1/CD54) have been associated with enhanced HSC mobility and attenuated engraftment. Red down arrows represent repressive and blue up arrows represents activating signals. Reactive oxygen species (ROS), osteopontin (OPN), common myeloid progenitor (CMP), common lymphoid progenitor (CLP), mitochondrial DNA (mtDNA), oxidative phosphorylation (OXPHOS), Forkhead O (FOXO), nuclear respiratory factor 1 (Nrf1), estrogen-related receptor alpha (ERRα), Peroxisome proliferator-activated receptor alpha (PPARα), CXC-chemokine ligand 12 (CXCL12), CC-chemokine ligand 5 (CCL5).
Paper: Signaling Pathways Regulating Hematopoietic Stem Cell and Progenitor Aging. Abhishek K. Singh, et al. Curr Stem Cell Rep. 2018 Jun;4(2):166-181. PMC6709869, F2
Pathway figure: Signaling Pathways Regulating Hematopoietic Stem Cell and Progenitor Aging
